Organism: Mus musculus
Source: PhosphoSitePlus regulatory sites

Modified sites with a known effect (1):
- S286 phosphorylation: NMAFKLKsKSCHDLS | function: molecular association, regulation; intracellular localization | protein binding: 14-3-3 beta (disrupted) | PMID 17605760

Protein: Gem (GTP binding protein overexpressed in skeletal muscle)
Protein type: G protein; G protein, monomeric; G protein, monomeric, RGK
UniProt: P55041
